Pathway: XMP biosynthesis via salvage pathway
Organism: Staphylococcus aureus (strain JH1)

Class: Purine metabolism

Sub-pathway: XMP from xanthine
Step 1 of 1: Xanthine phosphoribosyltransferase, gene xpt (SaurJH1_0446), UniProt A6TYN9, EC 2.4.2.22
  XMP + diphosphate = xanthine + 5-phospho-alpha-D-ribose 1-diphosphate [RHEA:10800]
  Location: Cytoplasm
  Function: Converts the preformed base xanthine, a product of nucleic acid breakdown, to xanthosine 5'-monophosphate (XMP), so it can be reused for RNA or DNA synthesis.
  Evidence for the pathway: by sequence model
